HDAC4 (histone deacetylase 4)
Signalling relations curated in SPIKE. Organism: Homo sapiens.

Member of: Class II HDACs  (family); HDACs (family)
Upstream: TP53BP1 activates (+) HDAC4 by physical interaction [Adams 2006, PMID 16945145]
Upstream: CAMK2 inhibits (-) HDAC4 by phosphorylation [Backs 2006, PMID 16767219]
Upstream: SP1 activates (+) the regulation of CDKN1A by HDAC4 by physical interaction, acting on HDAC4 [Mottet 2009, PMID 18850004]
Downstream: HDAC4 inhibits (-) CDKN1A by transcription regulation [Mottet 2009, PMID 18850004] [Wilson 2008, PMID 18632985]
Interacts with: ZNF148 (IP) [PMID 19583777]; PPARG [PMID 12943985]; YWHAG (Y2H) [PMID 15324660, 17145710]; YWHAE (Y2H) [PMID 20936779]; YWHAZ [PMID 15161933]; H4C5 [PMID 10220385]; BRMS1 (Y2H) [PMID 17145710]; ATF2 (IP) [PMID 20116378]; RARA [PMID 12943985]; SFN [PMID 15778465]; HIC1 [PMID 17283066]; HIF1A [PMID 19071119]; MEF2C [PMID 11792813]; NFYB [PMID 11792813]; BCL6 (Y2H) [PMID 16147992, 17145710]; HDAC9 [PMID 12590135, 15194749]; NCOR1 (IP) [PMID 16713569]; BCOR (IP) [PMID 16713569]; MEGF10 (Y2H) [PMID 17145710]; MEF2A [PMID 11792813]